MNXR185979: reaction in the MetaNetX namespace

Reaction: CO2 + a 3-oxoacyl-[acyl-carrier protein] + ACP = Malonyl-acyl-carrierprotein- + VL-Monounsaturated-acyl-ACPs
Not balanced or not checked.

The same reaction in each source database:
- ModelSEED rxn44873: H+ + Malonyl-acyl-carrierprotein- + VL-Monounsaturated-acyl-ACPs = CO2 + ACP + 3-Oxoacyl-[acyl-carrier protein]
